Compound: Ecgonone methyl ester
KEGG compound C20371

Properties
  Formula: C10H15NO3
  Exact mass: 197.1052
  Mol weight: 197.23

Reactions
  Ecgonine methyl ester + NADP+ <=> Ecgonone methyl ester + NADPH + H+ (R10114, EC 1.1.1.334)
  S-Adenosyl-L-methionine + Ecgonone <=> S-Adenosyl-L-homocysteine + Ecgonone methyl ester (R13502, EC 2.1.1.403)

Pathways
  Tropane, piperidine and pyridine alkaloid biosynthesis (map00960)
  Metabolic pathways (map01100)
  Biosynthesis of secondary metabolites (map01110)

Cross-references
  PubChem: 163312109
  ChEBI: 182527
